Automatic matches of the figure's words to Homo sapiens gene names (unchecked): PTPN11, KRAS, HRAS, NRAS, SOS1, BRAF, RAF1, MAP2K7, MAP2K1, MAP2K2, EPHB2, MAPK1, MAPK3

Caption: MAPK signaling pathway. Schematic depicting the physiological activation of BRAF within the MAPK signaling pathway. Position of a wild-type BRAF kinase dimer (either BRAF/BRAF or BRAF/CRAF) within the MAPK signaling pathway. Receptor tyrosine kinases (RTKs) receive signaling from ligands (indicated by blue triangles), which then begin a signaling cascade that passes through RAS, RAF, MEK, ERK, and into the nucleus to impact cell proliferation and survival. In a wild-type cell, these processes can be activated and inactivated through regulation pathways that conserve typical metabolic order, but oncogenic mutations to these kinases can disrupt the cell’s ability to control these signals [10]. “Created with BioRender.com”
Paper: Mutations in the Serine/Threonine Kinase BRAF: Oncogenic Drivers in Solid Tumors. Paola Roa, et al. Cancers (Basel). 2024 Mar;16(6). PMC10968748, F1
Pathway figure: MAPK signaling pathway
